Type: phenotype
Organism: Homo sapiens

Curated causal relations that act on it:
1. 3,3',5'-triiodothyronine (small molecule) up-regulates [this phenotype] (indirect).
  Evidence (PMID 24692351; Homo sapiens, liver): TH stimulates both lipolysis and lipogenesis, although the direct action is lipolysis with lipogenesis thought to be stimulated to restore fat stores. Fatty acids produced from TH-induced lipolysis are the substrate for the increase in thermogenesis.
2. FASN (Fatty acid synthase) up-regulates [this phenotype] (indirect).
  Evidence (PMID 9356448; Homo sapiens): Our model of the native fatty acid synthase (FAS) depicts it as a dimer of two identical multifunctional proteins (Mr approximately 272,000) arranged in an antiparallel configuration so that the active Cys-SH of the beta-ketoacyl synthase of one subunit (where the acyl group is attached) is juxtaposed within 2 A of the pantetheinyl-SH of the second subunit (where the malonyl group is bound). This arrangement generates two active centers for fatty acid synthesis and predicts that if we have two appropriate halves of the monomer, we should be able to reconstitute an active fatty acid-synthesizing site
3. L-thyroxine (small molecule) up-regulates [this phenotype] (indirect).
  Evidence (PMID 24692351; Homo sapiens, liver): TH stimulates both lipolysis and lipogenesis, although the direct action is lipolysis with lipogenesis thought to be stimulated to restore fat stores. Fatty acids produced from TH-induced lipolysis are the substrate for the increase in thermogenesis.
4. acetyl-CoA (small molecule) up-regulates the activity of [this phenotype] (indirect).
  Evidence (PMID 10893421; Homo sapiens): Acetyl-CoA carboxylase (ACC) catalyzes the first committed step of the fatty acid synthetic pathway. Although ACC has often been proposed to be a major rate-controlling enzyme of this pathway, no direct tests of this proposal in vivo

Regulated entity: Fatty_Acid_Biosynthesis
Identifier: SIGNOR-PH190